# MOCO_RNA_motif regulon

Organism: Psychromonas ingrahamii 37
Source: RegPrecise 3
Regulator type: RNA regulatory element
Size: 1 genes in 1 operons
Method: comparative genomics reconstruction; positions are relative to the first gene's start codon

Regulated operons:
Operon moaA
  Element: TTTTTAAAACCAGCT... at -112 (score 82.2)
  moaA (Ping_2177): Molybdenum cofactor biosynthesis protein MoaA

Biological process: Molybdopterin biosynthesis
Effector: Molybdenum
Regulator family: RF01055
Regulog: MOCO_RNA_motif - Psychromonadaceae/Aeromonadales
